N(4)-hydroxycytidine
Mus musculus, Comparative Toxicogenomics Database, MeSH C010737

N(4)-hydroxycytidine results in decreased expression of mRNA:
- Abca17, Abcf3, Ace, Adap2, Adgra2, Adgra3, Adgrg1, Akirin1, Alkbh5, Apbb1ip, Apela, Arih2, Arl14ep, Arnt, Arrdc4, Asb8, Ate1, Atf2, Atf4, Atf5, Atf6, Aup1, Avil, B3galnt1, Bbx, Bglap, Bglap2, Bglap3, Brms1l, Calml4, Carhsp1, Carmil1, Cbx7, Ccnb2, Cd68, Cdca3, Cebpg, Cep170, Coa7, Commd5, Cox6a2, Cpt1a, Cryzl1, Csf3r, Ctps2, Dcaf15, Ddhd2, Ddx19b, Ddx4, Def8, Dnajc5g, Dnmt1, Dusp11, Dusp16, Dusp19, Dynll1, Dyrk4, E2f8, Eif4ebp1, Elf1, Emc9, Enpep, Epb41l5, Fam98a, Fanca, Fbxl12, Fbxo5, Fetub, Fhip2b, Foxk2, Fzd4, Gadd45a, Gars1, Gas2, Gdf15, Gid4, Glb1, Gpt2, Grcc10, Hadha, Hadhb, Hax1, Helz, Herpud2, Hexa, Hexim1, Hmox1, Iars1, Id2, Inip, Irak1bp1, Irf2bp2, Jam3, Jdp2, Lars1, Lgals1, Lig1, Lrfn1, Lyrm7, Map2k5, Mapre3, Mars1, Mcam, Mdh1, Midn, Mir466f-2, Mir7225, Mknk1, Mob4, Mrps12, Mrps27, Msmo1, Mt2, Mtbp, Mthfd1l, Mtx1, Mucl1, Mucl2, Myc, Nabp1, Nars1, Ncapd2, Ncapg, Ncor1, Nsf, Nsun3, Nup85, Ogdh, Oip5, Optn, Or8g22, Osgepl1, P2rx3, P4ha2, Pak2, Pde3a, Pde4dip, Pds5b, Pex1, Pgam2, Pgp, Pmch, Polr2a, Ppp1r15a, Ppp1r3c, Psat1, Ptk2, Nectin1, Rab21, Rabggta (PMID 37748715)
- Rad54l, Rfc2, Rhbdd1, Rragc, Rspry1, Samm50, Sars1, Sema6a, Sesn1, Sesn2, Sh3tc1, Shmt2, Ska2, Slc1a5, Slc25a31, Slc25a36, Slc25a4, Slc26a2, Slc2a1, Slc35a4, Slc38a1, Slc38a2, Slc38a7, Slc39a4, Slc3a2, Slc44a4, Slc6a9, Slc7a5, Slc7a7, Smcr8, Smim22, Snord1a, Snord1b, Snord1c, Snx4, Spag7, Sqle, Srxn1, Stil, Stx7, Svil, Sycp1, Tars1, Tas2r108, Tat, Tbcc, Tdg, Tec, Terf1, Thap4, Tmppe, Top2a, Tor1aip1, Tpcn2, Trim32, Trip12, Trp53inp1, Trpm6, Tubb5, Tug1, Txnip, Ugdh, Vangl1, Vegfa, Vtcn1, Wars1, Ntaq1, Yars1, Yipf2, Ypel5, Zfp516, Zswim5 (PMID 37748715)
- Aldh1a2, Foxc2, Hoxa1, Meox1 (PMID 40692086)

N(4)-hydroxycytidine results in increased expression of mRNA:
- Aars1, Aldh18a1, Asns, Atf3, Cars1, Chac1, Ddit3, Ddit4, Exosc6, Grb10, Herpud1, Mthfd2, Nupr1, Nxf2, P2rx7, Psph, Reep6, Slc1a4, Slc7a1, Slc7a3, Stc2, Trib3 (PMID 37748715)
- Cyp26a1 (PMID 40692086)

N(4)-hydroxycytidine affects the expression of mRNA:
- Cdx1, Pou5f1, T, Tbx6 (PMID 40692086)

Interactions in context:
- 4-nitrobenzylthioinosine inhibits the reaction [N(4)-hydroxycytidine results in increased expression of ASNS mRNA] (PMID 37748715)
- 4-nitrobenzylthioinosine inhibits the reaction [N(4)-hydroxycytidine results in increased expression of CHAC1 mRNA] (PMID 37748715)
- 4-nitrobenzylthioinosine inhibits the reaction [N(4)-hydroxycytidine results in increased expression of DDIT3 mRNA] (PMID 37748715)
- 4-nitrobenzylthioinosine inhibits the reaction [N(4)-hydroxycytidine results in increased expression of HERPUD1 mRNA] (PMID 37748715)
- 4-nitrobenzylthioinosine inhibits the reaction [N(4)-hydroxycytidine results in decreased expression of LGALS1 mRNA] (PMID 37748715)
- 4-nitrobenzylthioinosine inhibits the reaction [N(4)-hydroxycytidine results in increased expression of MTHFD2 mRNA] (PMID 37748715)
- 4-nitrobenzylthioinosine inhibits the reaction [N(4)-hydroxycytidine results in increased expression of NUPR1 mRNA] (PMID 37748715)
- 4-nitrobenzylthioinosine inhibits the reaction [N(4)-hydroxycytidine results in decreased expression of SLC44A4 mRNA] (PMID 37748715)
- 4-nitrobenzylthioinosine inhibits the reaction [N(4)-hydroxycytidine results in increased expression of SLC7A1 mRNA] (PMID 37748715)
- 4-nitrobenzylthioinosine inhibits the reaction [N(4)-hydroxycytidine results in increased expression of STC2 mRNA] (PMID 37748715)
- 4-nitrobenzylthioinosine inhibits the reaction [N(4)-hydroxycytidine results in increased expression of TRIB3 mRNA] (PMID 37748715)

Effects on cell and tissue processes:
- Cytidine inhibits the reaction [N(4)-hydroxycytidine results in decreased axis elongation], in Embryonal Carcinoma Stem Cells (PMID 40692086)
- N(4)-hydroxycytidine results in decreased axis elongation, in Embryonal Carcinoma Stem Cells (PMID 40692086)
- Uridine inhibits the reaction [N(4)-hydroxycytidine results in decreased axis elongation], in Embryonal Carcinoma Stem Cells (PMID 40692086)
- N(4)-hydroxycytidine results in increased base conversion or substitution editing, in Astrocytes, Cell Line, Tumor (PMID 31578288)
- [N(4)-hydroxycytidine results in increased base conversion or substitution editing] which affects the susceptibility to N(4)-hydroxycytidine, in Astrocytes, Cell Line, Tumor (PMID 31578288)
- 4-nitrobenzylthioinosine inhibits the reaction [N(4)-hydroxycytidine results in decreased blastocyst growth], in Embryo, Mammalian, Blastocyst (PMID 37748715)
- N(4)-hydroxycytidine results in decreased blastocyst growth, in Embryo, Mammalian, Blastocyst (PMID 37748715)
- N(4)-hydroxycytidine results in increased positive regulation of cell death, in Embryo, Mammalian (PMID 37748715)
- N(4)-hydroxycytidine results in decreased viral life cycle, in Astrocytes, Cell Line, Tumor (PMID 31578288)
- N(4)-hydroxycytidine results in decreased viral RNA genome replication, in Astrocytes, Cell Line, Tumor (PMID 31578288)
